TBKBP1 (TBK1 binding protein 1)
Signalling relations curated in SPIKE. Organism: Homo sapiens.

Interacts with: IKBKE (IP) [PMID 17568778]; TBKBP1 (IP) [PMID 17568778]; TBKBP1 (IP) [PMID 17568778]; TBK1 (Y2H) [PMID 14743216, 17145710]